Reaction: N-acetyl-D-glucosamine (MNXM1105935) [side 1] + 1,6-anhydrous-N-Acetylmuramate (MNXM90585) [side 1] = N-Acetyl-D-glucosamine(anhydrous)N-Acetylmuramic acid (MNXM3060) [side 1] + H2O (WATER) [side 2]
Mass and charge balanced. Transport between compartments.
Compounds:
- N-acetyl-D-glucosamine (MNXM1105935; chebi:506227), C8H15NO6, charge 0, SMILES CC(=O)N[C@H]1C(O)O[C@H](CO)[C@@H](O)[C@@H]1O
- 1,6-anhydrous-N-Acetylmuramate (MNXM90585; biggM:anhm), C11H16NO7, charge -1, SMILES CC(=O)NC1=COC(CO)C(O)C1OC(C)C(=O)[O-]
- N-Acetyl-D-glucosamine(anhydrous)N-Acetylmuramic acid (MNXM3060; biggM:anhgm), C19H29N2O12, charge -1, SMILES CC(=O)NC1=COC(CO)C(OC2OC(CO)C(O)C(O)C2NC(C)=O)C1OC(C)C(=O)[O-]
- H2O (WATER; mnx:WATER), H2O, charge 0, SMILES [H]O[H]

The same reaction in each source database:
- BiGG: N-Acetyl-D-glucosamine [w] + 1,6-anhydrous-N-Acetylmuramate [w] = H2O H2O [cytosol] + N-Acetyl-D-glucosamine(anhydrous)N-Acetylmuramic acid [w]

Names: Lytic transglycosylase

Source identifiers: BiGG AGMHw
MetaNetX MNXR154432
